IGF1
Organism: Homo sapiens
Protein name: Insulin-like growth factor 1

Receptors in cell-cell communication lists:
- IGF1R (Insulin-like growth factor 1 receptor): listed by Baccin 2019 (via LIANA), CellCall (via LIANA), CellChatDB (via LIANA), CellChatDB v2, CellPhoneDB (via LIANA), CellPhoneDB v5, CellTalkDB, Cellinker (via LIANA), ConnectomeDB2025, EMBRACE (via LIANA), Guide to Pharmacology (via LIANA), HPMR (via LIANA), ICELLNET v2, Kirouac 2010 (via LIANA), LIANA consensus, LRdb, NicheNet v1, NicheNet v2, OmniPath ligrecextra, Pavlicev 2017, Qiao 2014, Ramilowski 2015, Raredon 2019, connectomeDB2020, iTALK; IGF signalling; secreted signaling; Signaling by Insulin-like growth factor; ligand-receptor; Growth factor; secreted ligand; literature supported; stimulation; growth factor; IGF; PMID 14604834, 2877871, 1852007, 21645859, 12067807, 8452530, 23675206, 21071413, 26027733, 21798082, 29483580, 32849999, 8408032, 19029956, 35660159, 19258508, 23331499, 11287679
- INSR (Insulin receptor): listed by Baccin 2019 (via LIANA), CellCall (via LIANA), CellTalkDB, EMBRACE (via LIANA), LIANA consensus, LRdb, NicheNet v1, NicheNet v2, OmniPath ligrecextra, Ramilowski 2015, iTALK; putative; predicted; stimulation; growth factor; PMID 32196115, 23518924, 26027733, 35660159, 8452530
- IGF2R (Cation-independent mannose-6-phosphate receptor): listed by CellTalkDB, Kirouac 2010 (via LIANA), LIANA consensus, LRdb, OmniPath ligrecextra; PMID 32196115
- ITGA6+ITGB4: listed by CellChatDB (via LIANA), CellChatDB v2, CellPhoneDB (via LIANA), Cellinker (via LIANA), LIANA consensus; IGF signalling; secreted signaling; PMID 28190785, 28873464
- ITGAV+ITGB3: listed by CellChatDB (via LIANA), CellChatDB v2, CellPhoneDB v5, Cellinker (via LIANA), LIANA consensus; IGF signalling; secreted signaling; Signaling by Insulin-like growth factor; ligand-receptor; PMID 28190785, 28873464
- IGSF1 (Immunoglobulin superfamily member 1): listed by NicheNet v1, Qiao 2014; predicted
- ITGA6 (Integrin alpha-6): listed by ConnectomeDB2025, NicheNet v2; PMID 22351760
- ITGAV (Integrin alpha-V): listed by ConnectomeDB2025, NicheNet v2; PMID 19578119
- ITGB3 (Integrin beta-3): listed by ConnectomeDB2025, NicheNet v2; PMID 19578119
- ITGB4 (Integrin beta-4): listed by ConnectomeDB2025, NicheNet v2; PMID 22351760
- TRPV2 (Transient receptor potential cation channel subfamily V member 2): listed by NicheNet v1, NicheNet v2
- ESR1 (Estrogen receptor): listed by NicheNet v1; predicted
- GPC3+IGF1R: listed by OmniPath ligrecextra
- IGF1R+GPC3: listed by CellPhoneDB v5; Signaling by Insulin-like growth factor; ligand-receptor; PMID 18413366
- ITGB4+ITGA6: listed by CellPhoneDB v5; Signaling by Insulin-like growth factor; ligand-receptor
- RACK1 (Small ribosomal subunit protein RACK1): listed by NicheNet v1; predicted